A KEGG ortholog group

Diseases
* Bardet-Biedl syndrome (H00418)

Functional classification
* KEGG Orthology (KO) > Brite Hierarchies > Protein families: genetic information processing > Chromosome and associated proteins
* KEGG Orthology (KO) > Brite Hierarchies > Protein families: signaling and cellular processes > Cilium and associated proteins
* Chromosome and associated proteins > Eukaryotic type > Centrosome formation proteins > Pericentriolar materials (PCM) > Centriolar satellite
* Cilium and associated proteins > Primary cilia and associated proteins > BBSome

Name of this ortholog: Bardet-Biedl syndrome 4 protein
KEGG ortholog K16531
Symbol: BBS4

Genes in model organisms
* Homo sapiens (human): BBS4
* Mus musculus (house mouse): Bbs4
* Drosophila melanogaster (fruit fly): BBS4
* Caenorhabditis elegans (nematode): bbs-4
* Rattus norvegicus (rat): Bbs4
* Danio rerio (zebrafish): bbs4

Cross-references
* GO: 0034464

References
* Kim JC et al. The Bardet-Biedl protein BBS4 targets cargo to the pericentriolar region and is required for microtubule anchoring and cell cycle progression. Nat Genet 36:462-70 (2004) doi:10.1038/ng1352
